MNXR147998: S-adenosyl-L-methionine:nocardicin-E 3-amino-3-carboxypropyltransferase

Reaction: S-methyl-5'-thioadenosine (MNXM1101977) + H(+) (MNXM1) + isonocardicin A (MNXM732872) = S-adenosyl-L-methionine (MNXM1363767) + nocardicin E (MNXM736794)
Mass and charge balanced.
EC numbers: 2.5.1.38 (isonocardicin synthase)

The same reaction in each source database:
- KEGG R03072 (S-adenosyl-L-methionine:nocardicin-E 3-amino-3-carboxypropyltransferase): S-Adenosyl-L-methionine + Nocardicin E <=> 5'-Methylthioadenosine + Isonocardicin A
- MetaCyc RXN-17844: S-adenosyl-L-methionine + nocardicin F => isonocardicin B + S-methyl-5'-thioadenosine + H+
- Rhea 19845: nocardicin E + S-adenosyl-L-methionine = isonocardicin A + S-methyl-5'-thioadenosine + H(+)
- ModelSEED rxn44217: S-Adenosyl-L-methionine + Nocardicin F = H+ + 5-Methylthioadenosine + Isonocardicin A
